sel-12, Protein SEL-12 (Caenorhabditis elegans)

Lipid-related gene in the LIPID MAPS Proteome Database (LMP008309). Gene ID 180441. UniProt P52166.

Synonyms: CELE_F35H12.3
Alternate names: Protein SEL-12
Function: Probable catalytic subunit of the gamma-secretase complex, an endoprotease complex that catalyzes the intramembrane cleavage of integral membrane proteins such as Notch receptors (lin-12 or glp-1). Provides the major presenilin function compared to hop-1 and spe-4. Required cell-autonomously for correct neurite connectivity of the AIY cholinergic interneurons and their correct functioning in thermotaxis. Required for mesodermal patterning of muscle function. {ECO:0000269 PubMed:10917532, ECO:0000269 PubMed:12413907}.
Similarity: Belongs to the peptidase A22A family. {ECO:0000305}.
Subcellular Location: Endoplasmic reticulum membrane {ECO:0000250}; Multi-pass membrane protein {ECO:0000250}. Golgi apparatus membrane {ECO:0000250}; Multi-pass membrane protein {ECO:0000250}.
Subunit: Homodimer. Component of the gamma-secretase complex, a complex probably composed of the presenilin homodimer (sel-12, hop-1 or spe-4), nicastrin (aph-2), aph-1 and pen-2 (Probable). {ECO:0000305}.
Tissue Specificity: Expressed in most neurons. {ECO:0000269 PubMed:10917532}.
KEGG pathways: Notch signaling pathway; Wnt signaling pathway
GO function: aspartic-type endopeptidase activity (IEA); endopeptidase activity (IBA)
GO process: amyloid precursor protein catabolic process (IBA); apical protein localization (IDA); beta-amyloid metabolic process (IBA); calcium ion transport (IBA); cell fate specification (IMP); detection of temperature stimulus (IMP); membrane protein ectodomain proteolysis (IBA); negative regulation of apoptotic process (IBA); nervous system development (IMP); Notch receptor processing (IBA); Notch signaling pathway (NAS); oviposition (IMP); positive regulation of Notch signaling pathway (IGI); post-embryonic organ morphogenesis (IMP); regulation of transforming growth factor beta receptor signaling pathway (IGI)
GO component: apical plasma membrane (IBA); axon (IBA); cell cortex (IBA); cell surface (IBA); ciliary rootlet (IBA); dendritic shaft (IBA); endoplasmic reticulum (IEA); Golgi apparatus (IEA); growth cone (IBA); integral component of plasma membrane (IBA); lysosomal membrane (IBA); membrane raft (IBA); mitochondrial inner membrane (IBA); neuromuscular junction (IBA); neuronal cell body (IBA); nucleus (IBA); perinuclear region of cytoplasm (IDA); Z disc (IBA)
Domains: Peptidase A22A, presenilin; Peptidase A22A, presenilin, nematode type; Presenilin/signal peptide peptidase